BOLA1 (bolA homolog 1 (E. coli))
Signalling relations curated in SPIKE. Organism: Homo sapiens.

Interacts with: RGS20 (Y2H) [PMID 17145710, 17353931]